References for The Peptidoglycolipid Addressing Protein (GAP) Family (TC 2.A.116)

Sondén, B., D. Kocíncová, C. Deshayes, D. Euphrasie, L. Rhayat, F. Laval, C. Frehel, M. Daffé, G. Etienne, and J.M. Reyrat. (2005). Gap, a mycobacterial specific integral membrane protein, is required for glycolipid transport to the cell surface. Mol. Microbiol. 58: 426-440.